Organism: Desulforapulum autotrophicum (strain ATCC 43914 / DSM 3382 / VKM B-1955 / HRM2) (Desulfobacterium autotrophicum)

Sub-pathway: D-glyceraldehyde 3-phosphate and glycerone phosphate from D-glucose
Step 2 of 4: Glucose-6-phosphate isomerase, gene pgi (HRM2_31600), UniProt C0QL01, EC 5.3.1.9
  alpha-D-glucose 6-phosphate = beta-D-fructose 6-phosphate [RHEA:11816]
  Location: Cytoplasm
  Evidence for the pathway: by sequence model

Sub-pathway: pyruvate from D-glyceraldehyde 3-phosphate
Step 2 of 5: Phosphoglycerate kinase, gene pgk (HRM2_36560), UniProt C0Q9Z7, EC 2.7.2.3
  (2R)-3-phosphoglycerate + ATP = (2R)-3-phospho-glyceroyl phosphate + ADP [RHEA:14801]
  Location: Cytoplasm
  Evidence for the pathway: by sequence model
Step 4 of 5: Enolase, gene eno (HRM2_26850), UniProt C0QI43, EC 4.2.1.11
  (2R)-2-phosphoglycerate = phosphoenolpyruvate + H2O [RHEA:10164]
  Cofactors: Mg(2+)
  Location: Cytoplasm. Secreted. Cell surface
  Evidence for the pathway: by sequence model

Pathway: glycolysis (carbohydrate degradation) in Desulforapulum autotrophicum (strain ATCC 43914 / DSM 3382 / VKM B-1955 / HRM2) (Desulfobacterium autotrophicum).
